Regulon: PreQ1 regulon
Organism: Lactobacillus sakei subsp. sakei 23K
Source: RegPrecise 3
Regulator type: RNA regulatory element
Size: 3 genes in 2 operons
Method: comparative genomics reconstruction; positions are relative to the first gene's start codon
Biological process: Queuosine biosynthesis
Effector: Pre-queuosine1
Regulator family: RF00522
Regulog: PreQ1 - Lactobacillaceae

Regulated operons:
- iunH-qrtT. Element: GCTTGGACTGGTTCG... at -64 (score 47.2). Genes: iunH (LSA0830): preQ1-regulated inosine-uridine nucleoside hydrolase (EC 3.2.2.1); qrtT (LSA0829): Substrate-specific component STY3230 of queuosine-regulated ECF transporter.
- queT. Element: AAAAAACGTGGTTCG... at -52 (score 52.5). Genes: queT (LSA1610): Substrate-specific component QueT (COG4708) of predicted queuosine-regulated ECF transporter.
